SynGO synapse annotation of Kif3b
Organism: Mus musculus
Type: Gene Ontology causal activity model
Rationale: Figure 1: KIF3B binds to the NR2A complex. Figure 2: KIF3B is essential for the postsynaptic localization of NR2A and NR2B in hippocampal neurons. Figure 3: KIF3B transports NR2A, but not NR2B. Figure 7: The expression of KIF3B, but not mutated KIF3B, restores spine morphology and NR2A surface expression.. Experimental description: Results: "Immunoblotting of crude extracts of the Kif3b+/- mouse brains ..." anti-KIF3B polyclonal antibody (1:500, Takeda et al, 2000) (PMID:10725338)
Gene products: Kif3b

Annotated activities:
1. activity of Kif3b [PMID 31746486]
   part of: anterograde dendritic transport of neurotransmitter receptor complex (occurs in glutamatergic synapse (part of hippocampal formation)) [PMID 31746486]